YDC1 (SGD:S000006008)
GO-CAM causal activity model. Organism: Saccharomyces cerevisiae S288C.

Annotated activities:
- YDC1 has N-acylsphingosine amidohydrolase activity [direct assay: PMID 10900202]
- YDC1 acts in ceramide biosynthetic process [genetic interaction: PMID 11694577]
- YDC1 acts in ceramide catabolic process [mutant phenotype: PMID 10900202]
Other statements:
- YDC1 (located in endoplasmic reticulum) [direct assay: PMID 10900202]
- YDC1 (located in fungal-type vacuole membrane) [high throughput direct assay: PMID 22842922]